ModelSEED model template for microbial. Each reaction is followed by the functional roles that bring it into a model.

H2O + cleaved-lipoprotein-signal-peptide <=> Peptides (rxn26040; gapfilling)
General-Protein-Substrates <=> L-Arginine + Peptides (rxn26044; gapfilling)
2 O2 + Menadiol <=> 2 H+ + 2 O2- + Menadione (rxn26051; gapfilling)
H2O + Cytidine <=> Cytosine + RIBOSE (rxn26065; gapfilling)
H2O + Xanthosine <=> XAN + RIBOSE (rxn26066; gapfilling)
H2O + Guanosine <=> Guanine + RIBOSE (rxn26067; gapfilling)
H2O + Deoxy-Ribonucleoside-Monophosphates <=> Phosphate + Deoxy-Ribonucleosides (rxn26068; gapfilling)
H2 + Acceptor <=> Donor-H2 (rxn26071; gapfilling)
CPD0-2351 <=> CPD0-2354 + Ribonucleoside-Monophosphates (rxn26074; gapfilling)
RNA-Holder <=> Nucleoside-Monophosphates (rxn26075; gapfilling)
Sedoheptulose7-phosphate <=> D-ALPHABETA-D-HEPTOSE-7-PHOSPHATE (rxn26079; gapfilling)
ATP + D-ALPHABETA-D-HEPTOSE-7-PHOSPHATE => ADP + H+ + D-Glycero-D-manno-heptose1-7-bisphosphate (rxn26080; gapfilling)
kdo2-lipid iva + L-1-PHOSPHATIDYL-ETHANOLAMINE <=> 1,2-Diacyl-sn-glycerol + phosphatidylethanolamine-KDO2-lipidA (rxn26084; gapfilling)
DNA-N <=> Nucleoside-Monophosphates (rxn26086; gapfilling)
Single-Stranded-DNAs <=> Short-RNA-Fragments (rxn26088; gapfilling)
H2O + 4-aminobenzoyl-glutamate <=> L-Glutamate + ABEE (rxn26090; gapfilling)
Acetyl-CoA + Carboxybiotin-BCCP <=> Malonyl-CoA + BCCP-dimers (rxn26091; gapfilling)
kdo2-lipid iva + ADP-L-glycero-D-manno-heptose <=> ADP + H+ + heptosyl-Kdo2-lipid IVA (rxn26092; gapfilling)
2 Pre-tRNA-3-prime-half-molecules <=> ligated-tRNAs (rxn26094; gapfilling)
2 S-Adenosyl-L-methionine + N-6-isopentyl adenosine-37 tRNA + Sulfurated-Sulfur-Acceptors <=> S-Adenosyl-homocysteine + L-Methionine + H+ + 5'-Deoxyadenosine + 2-methylthio-N-6-isopentyl adenosine-37 tRNA + Unsulfurated-Sulfur-Acceptors (rxn26095; gapfilling)
ATP + octanoate + Lipoyl-Protein <=> PPi + AMP + Octanoylated-domains (rxn26097; gapfilling)
DNA-Segment-Placeholder <=> DNA-Segment-in-Reverse-Orientations (rxn26098; gapfilling)
heptosyl-heptosyl-kdo2-lipidA + UDP-GLUCOSE <=> UDP + H+ + glucosyl-(heptosyl)2-Kdo2-lipid A (rxn26102; gapfilling)
ATP + glucosyl-(heptosyl)2-Kdo2-lipid A => ADP + H+ + glucosyl-(heptosyl)2-Kdo2-lipid A-phosphate (rxn26106; gapfilling)
ADP-L-glycero-D-manno-heptose + glucosyl-(heptosyl)2-Kdo2-lipid A-phosphate <=> ADP + H+ + glucosyl-(heptosyl)3-Kdo2-lipid A-phosphate (rxn26108; gapfilling)
ATP + glucosyl-(heptosyl)3-Kdo2-lipid A-phosphate => ADP + H+ + glucosyl-(heptosyl)3-Kdo2-lipid A-bisphosphate (rxn26110; gapfilling)
UDP-galactose + glucosyl-(heptosyl)3-Kdo2-lipid A-bisphosphate <=> UDP + H+ + galactosyl-glucosyl-(heptosyl)3-Kdo2-lipid A-bisphosphate (rxn26112; gapfilling)
galactosyl-glucosyl-(heptosyl)3-Kdo2-lipid A-bisphosphate + UDP-GLUCOSE <=> UDP + H+ + galactosyl-(glucosyl)2-(heptosyl)3-Kdo2-lipid A-bisphosphate (rxn26113; gapfilling)
galactosyl-(glucosyl)2-(heptosyl)3-Kdo2-lipid A-bisphosphate + UDP-GLUCOSE <=> UDP + H+ + galactosyl-(glucosyl)3-(heptosyl)3-Kdo2-lipid A-bisphosphate (rxn26115; gapfilling)
ADP-L-glycero-D-manno-heptose + galactosyl-(glucosyl)3-(heptosyl)3-Kdo2-lipid A-bisphosphate <=> ADP + lipid A-core (rxn26117; gapfilling)
CMP-KDO + Lipopolysaccharides <=> CMP + KDOIII-lipopolysaccharide (rxn26119; gapfilling)
dTDP-rhamnose + Lipopolysaccharides <=> dTDP + CPD0-944 (rxn26121; gapfilling)
NADPH + H+ + 4-nitrobenzaldehyde <=> NADP + 4-nitrobenzyl alcohol (rxn26123; gapfilling)
H2O + CPD0-971 <=> Maltotetraose + CPD0-1027 (rxn26125; gapfilling)
Phosphate + Maltotetraose => Glucose-1-phosphate + Amylotriose (rxn26127; gapfilling)
H2O + Amylotriose => Maltose + alpha-D-Glucose (rxn26128; gapfilling)
H2O + 6-Phospho-D-gluconate <=> Phosphate + GLCN (rxn26129; gapfilling)
H2O + D-fructose-1-phosphate <=> Phosphate + D-Fructose (rxn26130; gapfilling)
L-Lysine <=> (R)-beta-lysine (rxn26135; gapfilling)
S-Adenosyl-L-methionine + General-Protein-Substrates <=> General-Methyl-Protein-Substrates (rxn26136; gapfilling)
H+ + 2-Oxobutyrate + Aminated-Amine-Donors <=> 2-Aminobutyrate + Deaminated-Amine-Donors (rxn26139; gapfilling)
UDP-D-galacto-1,4-furanose + Glcp-alpha-octyl <=> UDP + H+ + Galf-beta-1,6-Glcp-alpha-octyl (rxn26143; gapfilling)
ATP + L-1-PHOSPHATIDYL-GLYCEROL <=> ADP + H+ + L-1-PHOSPHATIDYL-GLYCEROL-P (rxn26145; gapfilling)
H2O + N-acetyl-beta-D-glucosamine(anhydrous)-N-acetylmuramate => N-Acetyl-beta-D-glucosamine + 1,6-Anhydro-N-acetyl-beta-muramate (rxn26149; gapfilling)
H2O + L-Ala-gamma-D-Glu-DAP-D-Ala <=> D-Alanine + L-Ala-gamma-D-Glu-Dap (rxn26150; gapfilling)
3 H+ + Nitrate + 2 e- <=> H2O + Nitrite (rxn26151; gapfilling)
2 H+ + 2 e- + Ubiquinones <=> Ubiquinols (rxn26153; gapfilling)
2 H+ + Fumarate + 2 e- <=> Succinate (rxn26154; gapfilling)
NAD + H+ + 2 e- <=> NADH (rxn26155; gapfilling)
CO2 + H+ + 2 e- <=> Formate (rxn26156; gapfilling)
2 H+ + 2 e- + Menaquinones <=> Menaquinols (rxn26157; gapfilling)
2 H+ + Glycerone-phosphate + 2 e- <=> Glycerol-3-phosphate (rxn26179; gapfilling)
Glycerol-3-phosphate + Ubiquinones <=> Glycerone-phosphate + Ubiquinols (rxn26180; gapfilling)
2 H+ + 2 e- + ETR-Quinones <=> ETR-Quinols (rxn26195; gapfilling)
Glycerol-3-phosphate + ETR-Quinones <=> Glycerone-phosphate + ETR-Quinols (rxn26196; gapfilling)
Pyruvate + 2 H+ + 2 e- <=> D-Lactate (rxn26266; gapfilling)
2 H+ + DMSO + 2 e- <=> H2O + Methyl sulfide (rxn26267; gapfilling)
3 H+ + (CH3)3NO + 2 e- <=> H2O + (CH3)3N (rxn26268; gapfilling)
H+ + (CH3)3NO + Menaquinols <=> H2O + (CH3)3N + Menaquinones (rxn26269; gapfilling)
O2 + 4 H+ + 4 e- <=> 2 H2O (rxn26290; gapfilling)
Pyruvate + 2 H+ + 2 e- <=> L-Lactate (rxn26299; gapfilling)
Phosphate + AThTP => ADP + TPP (rxn26301; gapfilling)
H2O + 4-Oxobutanoate + NAD-P-OR-NOP <=> Succinate + 2 H+ + NADH-P-OR-NOP (rxn26302; gapfilling)
colanic acid + lipid A-core <=> MLPS (rxn26303; gapfilling)
beta-D-Ribofuranose <=> RIBOSE (rxn26306; gapfilling)
alpha-L-Rhamnose <=> beta-L-Rhamnose (rxn26307; gapfilling)
2 H+ + 2 e- + Ubiquinone-8 <=> Ubiquinol-8 (rxn26308; gapfilling)
RNA-Holder <=> 23-cyclic-nucloetide-PO4 + 3-phosphooligonucleotides (rxn26311; gapfilling)
LACT <=> allolactose (rxn26312; gapfilling)
NADH + H+ + Menaquinones <=> NAD + Menaquinols (rxn26317; gapfilling)
H2O + 3,5-tetradecadienoyl-CoA => CoA + H+ + 3,5-tetradecadienoate (rxn26329; gapfilling)
peptidoglycan tetrapeptide, glycan chain 1 + peptidoglycan tetrapeptide, glycan chain 2 <=> D-Alanine + peptidoglycan DAP-DAP crosslink (rxn26333; gapfilling)
H2O + peptidoglycan DAP-DAP crosslink <=> peptidoglycan tetrapeptide, glycan chain 2 + peptidoglycan tripeptide, glycan chain 1 (rxn26336; gapfilling)
NADP + Glycerol-3-phosphate <=> NADPH + H+ + L-GAP (rxn26338; gapfilling)
UDP-N-acetylglucosamine <=> UDP + CPD0-1192 (rxn26339; gapfilling)
H2O + CPD0-1192 <=> Acetate + partially N-deacetylated poly-beta-1,6-N-acetyl-D-glucosamine (rxn26341; gapfilling)
H2O + ATP + Acetyl-CoA + Elongation-tRNAmet <=> ADP + Phosphate + CoA + H+ + Elongator-tRNAMet-acetylcytidine (rxn26343; gapfilling)
ATP + L-Glutamate + tRNAs-Asp-with-queuosine <=> PPi + AMP + 2 H+ + tRNAs-with-glutamylated-queuosine (rxn26345; gapfilling)
Alkyl-Hydro-Peroxides + Red-Thioredoxin <=> H2O + Alcohols + Ox-Thioredoxin (rxn26351; gapfilling)
ATP + ACP + Fatty-Acids <=> PPi + AMP + Saturated-Fatty-Acyl-ACPs (rxn26355; gapfilling)
Saturated-2-Lysophosphatidates + Saturated-Fatty-Acyl-ACPs <=> ACP + 2-3-4-Saturated-L-Phosphatidates (rxn26357; gapfilling)
CTP + H+ + 2-3-4-Saturated-L-Phosphatidates <=> PPi + CDP-2-3-4-Saturated-Diacylglycerols (rxn26359; gapfilling)
CTP + H+ + Molybdoenzyme molybdenum cofactor <=> PPi + Mast cell degranulating peptide (rxn26361; gapfilling)
ProtoporphyrinogenIX + 3 Menaquinones <=> Protoporphyrin + 3 Menaquinols (rxn26364; gapfilling)
DMAPP + tRNA-Holder <=> PPi + tRNA-Containing-6Isopentenyladenosine (rxn26375; gapfilling)
d-biotin d-sulfoxide + Red-Thioredoxin <=> H2O + BIOT + Ox-Thioredoxin (rxn26376; gapfilling)
HCN + Sulfurated-Sulfur-Acceptors <=> 2 H+ + Thiocyanate + Unsulfurated-Sulfur-Acceptors (rxn26377; gapfilling)
S-Adenosyl-L-methionine + General-Protein-Substrates <=> S-Adenosyl-homocysteine + Protein-methylthio-L-aspartates (rxn26378; gapfilling)
3 H2O + dihydromonapterin-triphosphate => 3 Phosphate + 2 H+ + 7,8-dihydromonapterin (rxn26380; gapfilling)
H+ + Nitrate + Ubiquinols <=> H2O + Nitrite + Ubiquinones (rxn26381; gapfilling)
H2O + Acceptor + Aldoses <=> Aldonic-Acids + Donor-H2 (rxn26390; gapfilling)
2 H+ + Gluconolactone + 2 e- <=> beta-D-Glucose (rxn26392; gapfilling)
CO2 + Acetate + 2 H+ + 2 e- <=> H2O + Pyruvate (rxn26393; gapfilling)
4 H+ + Nitrite + 3 NADH-P-OR-NOP <=> 2 H2O + NH3 + 3 NAD-P-OR-NOP (rxn26394; gapfilling)
H2S2O3 + Red-Thioredoxin => H+ + Sulfite + H2S + Ox-Thioredoxin (rxn26395; gapfilling)
ATP + Carbamoylphosphate + EG10487-MONOMER <=> Phosphate + PPi + AMP + MONOMER0-4166 (rxn26397; gapfilling)
(Z)-3-Peroxyaminoacrylate + Donor-H2 <=> H2O + H+ + Aminoacrylate + Acceptor (rxn26398; gapfilling)
CPD0-2351 <=> CPD0-2352 + Nucleoside-Monophosphates (rxn26401; gapfilling)
CPD0-2354 <=> ssRNAs + tRNAs (rxn26402; gapfilling)
Phosphate + CPD0-2352 <=> CPD0-2354 + Ribonucleoside-Diphosphates (rxn26404; gapfilling)
Phosphate + CPD0-2353 <=> Ribonucleoside-Diphosphates + tRNAs (rxn26405; gapfilling)
CPD0-2352 <=> CPD0-2354 + Ribonucleoside-Monophosphates (rxn26406; gapfilling)
CPD0-2353 <=> Nucleoside-Monophosphates + tRNAs (rxn26407; gapfilling)
2 H+ + Orotate + 2 e- <=> S-Dihydroorotate (rxn26411; gapfilling)
S-Dihydroorotate + Ubiquinones <=> Orotate + Ubiquinols (rxn26412; gapfilling)
S-Dihydroorotate + Menaquinones <=> Orotate + Menaquinols (rxn26430; gapfilling)
NADP + H+ + 2 Fe+2 + 2 Siderophore <=> NADPH + 2 Fe-siderophores (rxn26432; gapfilling)
ATP + 5-Phosphopolynucleotides <=> PPi + 5-Prime-Adenylylated-Polynucleotide (rxn26433; gapfilling)
GTP + 5Prime-OH-Terminated-RNAs + Cyclic-Phosphate-Terminated-RNAs <=> PPi + GMP + Ligated-RNAs (rxn26437; gapfilling)
NH3 + 2 H+ + 2 e- + 2-Oxo-carboxylates <=> H2O + D-Amino-Acids (rxn26442; gapfilling)
NH3 + Pyruvate + 2 H+ + 2 e- <=> H2O + D-Alanine (rxn26443; gapfilling)
H+ + 1-Palmitoylglycerol 3-phosphate + Palmitoyl-ACP <=> ACP + dipalmitoyl phosphatidate (rxn26444; gapfilling)
NADH + Quinones <=> NAD + Semiquinones (rxn26449; gapfilling)
H2O + L-1-PHOSPHATIDYL-ETHANOLAMINE <=> 2-LYSOPHOSPHATIDYLETHANOLAMINES + Fatty-Acids (rxn26450; gapfilling)
ATP + L-Glutamate + alpha-N-Peptidyl-LGlutamate <=> ADP + Phosphate + H+ + CPD0-2471 (rxn26453; gapfilling)
ADP + (6S)-6-beta-Hydroxy-1,4,5,6-tetrahydronicotinamide-adenine dinucleotide => NADH + Phosphate + AMP + H+ (rxn26454; gapfilling)
NADP + 2 Fe+2 + 2 (2,3-dihydroxybenzoylserine)3 <=> NADPH + 11 H+ + 2 ferric 2,3-dihydroxybenzoylserine (rxn26461; gapfilling)
2 H2O + (2,3-dihydroxybenzoylserine)3 <=> 2 H+ + 3 2,3-Dihydroxy-N-benzoyl-L-serine (rxn26462; gapfilling)
Acetyl-CoA + L-Methionine => CoA + H+ + N-Acetylmethionine (rxn26464; gapfilling)
H2O + L-1-PHOSPHATIDYL-ETHANOLAMINE <=> 2-ACYL-GPE + Fatty-Acids (rxn26466; gapfilling)
CTP + 2 H+ + Reduced-flavodoxins => H2O + dCTP + Oxidized-flavodoxins (rxn26471; gapfilling)
UTP + 2 H+ + Reduced-flavodoxins => H2O + dUTP + Oxidized-flavodoxins (rxn26472; gapfilling)
ATP + 2 H+ + Reduced-flavodoxins => H2O + dATP + Oxidized-flavodoxins (rxn26473; gapfilling)
GTP + 2 H+ + Reduced-flavodoxins => H2O + dGTP + Oxidized-flavodoxins (rxn26474; gapfilling)
H+ + 2-C-methyl-D-erythritol2-4-cyclodiphosphate + 2 Reduced-ferredoxins => H2O + 1-Hydroxy-2-methyl-2-butenyl 4-diphosphate + 2 Oxidized-ferredoxins (rxn26477; gapfilling)
H2O + DMAPP + NAD-P-OR-NOP <=> H+ + 1-Hydroxy-2-methyl-2-butenyl 4-diphosphate + NADH-P-OR-NOP (rxn26478; gapfilling)
Octanoyl-ACP + Lipoyl-Protein <=> ACP + Octanoylated-domains (rxn26482; gapfilling)
2 S-Adenosyl-L-methionine + 2 H2S + Octanoylated-domains <=> 2 L-Methionine + 2 H+ + 2 5'-Deoxyadenosine + Lipoyl-Protein-N6-lipoyllysine (rxn26483; gapfilling)
H2O + L-Ala-gamma-D-Glu-Dap <=> meso-2,6-Diaminopimelate + L-alanine-D-glutamate (rxn26484; gapfilling)
O2 + 2-Oxoglutarate + N1-methyladenine => CO2 + Succinate + Formaldehyde + H+ + Adenine (rxn26485; gapfilling)
O2 + 2-Oxoglutarate + N3-methylcytosine => CO2 + Succinate + Formaldehyde + Cytosine (rxn26486; gapfilling)
O2 + 2-Oxoglutarate + 1-ethyladenine => CO2 + Succinate + H+ + Acetaldehyde + Adenine (rxn26487; gapfilling)
8 H+ + 8 Malonyl-CoA + Polyketide-ACP-Proteins <=> 8 CoA + 8 CO2 + Hepta-oxo-hexadecanoyl-ACPs (rxn26489; gapfilling)
Hepta-oxo-hexadecanoyl-ACPs <=> H+ + Actinorhodin-Intermediate-1 (rxn26490; gapfilling)
NADPH + 2 H+ + Actinorhodin-Intermediate-1 <=> NADP + Actinorhodin-Intermediate-2 (rxn26491; gapfilling)
Actinorhodin-Intermediate-2 <=> 2 H2O + Actinorhodin-Intermediate-3 (rxn26492; gapfilling)
Actinorhodin-Intermediate-3 <=> H2O + 4-(3'-acetyl-5'-hydroxy-4'-oxo-1',4'-dihydronapthalen-2'-yl)-3-oxobutanoate + Polyketide-ACP-Proteins (rxn26493; gapfilling)
NADPH + H+ + 4-(3'-acetyl-5'-hydroxy-4'-oxo-1',4'-dihydronapthalen-2'-yl)-3-oxobutanoate <=> NADP + (S)-Chiral alcohol (rxn26494; gapfilling)
NADH + O2 + FMN + actinorhodin intermediate => NAD + FMNH2 + Actinorhodin (rxn26497; gapfilling)
indole-S-cysteine-adduct => L-Cysteine + Indole-3-carbaldehyde (rxn26500; gapfilling)
indole-S-cysteine-adduct => H2O + H+ + indole carboxyl tetrahydro-thiazole (rxn26501; gapfilling)
indole carboxyl tetrahydro-thiazole => 2 H+ + 2-(indole-3-yl)-4,5-dihydro-1,3-thiazole-4-carboxylic acid (rxn26504; gapfilling)
NADP + 2-(indole-3-yl)-4,5-dihydro-1,3-thiazole-4-carboxylic acid <=> NADPH + H+ + indole carboxyl thiazole (rxn26508; gapfilling)
H+ + indole carboxyl thiazole => CO2 + 3-thiazol-2'-yl-indole (rxn26514; gapfilling)
O2 + 2 H+ + Choline + 2 Reduced-ferredoxins => H2O + Betaine aldehyde hydrate + 2 Oxidized-ferredoxins (rxn26519; gapfilling)
IdB 1027 + UDP-GLUCOSE <=> UDP + Cyanidin 3-O-glucoside (rxn26529; gapfilling)
Malonyl-acyl-carrierprotein- + a cis-delta17-C36:1-[acp] <=> CO2 + Holo-ACP-Synthases + a cis-delta19-3-oxo-C38:1-[acp] (rxn26532; gapfilling)
a cis,cis-delta19,31-3-hydroxyC50:2-[acp] <=> H2O + a trans-delta2-cis,cis-delta19,31-C50:3-[acp] (rxn26533; gapfilling)
Malonyl-acyl-carrierprotein- + a cis,cis-delta11,29-C48:2-[acp] <=> CO2 + Holo-ACP-Synthases + a cis,cis-delta13,31-3-oxo-C50:2-[acp] (rxn26534; gapfilling)
NADPH + H+ + a cis,cis-delta13,31-3-oxo-C50:2-[acp] <=> NADP + a cis,cis-delta13,31-3-hydroxyC50:2-[acp] (rxn26535; gapfilling)
NADPH + H+ + a cis-delta19-3-oxo-C38:1-[acp] <=> NADP + a cis-delta19-3-hydroxyC38:1-[acp] (rxn26536; gapfilling)
NADH + H+ + a trans-delta2-cis,cis-delta19,31-C50:3-[acp] <=> NAD + a cis,cis-delta19,31-C50:2-[acp] (rxn26537; gapfilling)
a cis,cis-delta13,31-3-hydroxyC50:2-[acp] <=> H2O + a trans-delta2-cis,cis-delta13,31-C50:3-[acp] (rxn26538; gapfilling)
a cis-delta19-3-hydroxyC38:1-[acp] <=> H2O + a trans-delta2-cis-delta19-C38:2-[acp] (rxn26539; gapfilling)
NADH + H+ + a trans-delta2-cis,cis-delta13,31-C50:3-[acp] <=> NAD + a cis,cis-delta13,31-C50:2-[acp] (rxn26540; gapfilling)
NADH + H+ + a trans-delta2-cis-delta19-C38:2-[acp] <=> NAD + a cis-delta19-C38:1-[acp] (rxn26541; gapfilling)
Malonyl-acyl-carrierprotein- + a cis,cis-delta13,31-C50:2-[acp] <=> CO2 + Holo-ACP-Synthases + a cis,cis-delta15,33-3-oxo-C52:2-[acp] (rxn26551; gapfilling)
NADPH + H+ + a cis,cis-delta15,33-3-oxo-C52:2-[acp] <=> NADP + a cis,cis-delta15,33-3-hydroxyC52:2-[acp] (rxn26552; gapfilling)
a cis,cis-delta11,23-3-hydroxyC42:2-[acp] <=> H2O + a trans-delta2-cis,cis-delta11,23-C42:3-[acp] (rxn26553; gapfilling)
a cis,cis-delta15,33-3-hydroxyC52:2-[acp] <=> H2O + a trans-delta2-cis,cis-delta15,33-C52:3-[acp] (rxn26554; gapfilling)
Malonyl-acyl-carrierprotein- + a cis-delta19-C38:1-[acp] <=> CO2 + Holo-ACP-Synthases + a cis-delta21-3-oxo-C40:1-[acp] (rxn26556; gapfilling)
NADH + H+ + a trans-delta2-cis,cis-delta15,33-C52:3-[acp] <=> NAD + a cis,cis-delta15,33-C52:2-[acp] (rxn26557; gapfilling)
Malonyl-acyl-carrierprotein- + a cis-delta9-C28:1-[acp] <=> CO2 + Holo-ACP-Synthases + a cis-delta11-3-oxo-C30:1-[acp] (rxn26559; gapfilling)
NADPH + H+ + 3-oxo-behenoyl-ACPs <=> NADP + R-3-hydroxybehenoyl-ACPs (rxn26570; gapfilling)
NADPH + H+ + a cis-delta11-3-oxo-C30:1-[acp] <=> NADP + a cis-delta11-3-hydroxyC30:1-[acp] (rxn26571; gapfilling)
NADH + H+ + a trans-delta2-cis-delta5-C24:2-[acp] <=> NAD + a cis-delta5-C24:1-[acp] (rxn26577; gapfilling)
Malonyl-acyl-carrierprotein- + a cis,cis-delta7,19-C38:2-[acp] <=> CO2 + Holo-ACP-Synthases + a cis,cis-delta9,21-3-oxo-C40:2-[acp] (rxn26578; gapfilling)
H+ + CPD1G-124 + 2-carboxyl-cerotoyl-CoA <=> CoA + AMP + 2-carboxyl-cerotoyl-pks13 + alpha-meroacyl-pks13 (rxn26579; gapfilling)
NADPH + H+ + a cis,cis-delta5,23-3-oxo-C42:2-[acp] <=> NADP + a cis,cis-delta5,23-3-hydroxyC42:2-[acp] (rxn26580; gapfilling)
NADPH + H+ + a cis,cis-delta17,35-3-oxo-C54:2-[acp] <=> NADP + a cis,cis-delta17,35-3-hydroxyC54:2-[acp] (rxn26581; gapfilling)
a cis-delta11-3-hydroxyC30:1-[acp] <=> H2O + a trans-delta2-cis-delta11-C30:2-[acp] (rxn26583; gapfilling)
NADH + H+ + a trans-delta2-cis,cis-5,17-C36:3-[acp] <=> NAD + a cis,cis-delta5,17-C36:2-[acp] (rxn26584; gapfilling)
NADH + H+ + a trans-delta2-cis,cis-delta11,23-C42:3-[acp] <=> NAD + a cis,cis-delta11,23-C42:2-[acp] (rxn26585; gapfilling)
Malonyl-acyl-carrierprotein- + a cis,cis-delta3,15-C34:2-[acp] <=> CO2 + Holo-ACP-Synthases + a cis,cis-delta5,17-3-oxo-C36:2-[acp] (rxn26587; gapfilling)
NADPH + H+ + a cis,cis-delta13,25-3-oxo-C44:2-[acp] <=> NADP + a cis,cis-delta13,25-3-hydroxyC44:2-[acp] (rxn26588; gapfilling)
NADH + H+ + a trans-delta2-cis-delta11-C30:2-[acp] <=> NAD + a cis-delta11-C30:1-[acp] (rxn26589; gapfilling)
a cis,cis-delta5,23-3-hydroxyC42:2-[acp] <=> H2O + a trans-delta2-cis,cis-delta5,23-C42:3-[acp] (rxn26590; gapfilling)
Malonyl-acyl-carrierprotein- + a cis-delta7-C26:1-[acp] <=> CO2 + Holo-ACP-Synthases + a cis-delta9-3-oxo-C28:1-[acp] (rxn26591; gapfilling)
a cis,cis-delta17,35-3-hydroxyC54:2-[acp] <=> H2O + a trans-delta2-cis,cis-delta17,35-C54:3-[acp] (rxn26592; gapfilling)
Malonyl-acyl-carrierprotein- + a cis-delta11-C30:1-[acp] <=> CO2 + Holo-ACP-Synthases + a cis-delta13-3-oxo-C32:1-[acp] (rxn26593; gapfilling)
NADPH + H+ + a cis-delta9-3-oxo-C28:1-[acp] <=> NADP + a cis-delta9-3-hydroxyC28:1-[acp] (rxn26594; gapfilling)
NADH + H+ + a trans-delta2-cis,cis-delta5,23-C42:3-[acp] <=> NAD + a cis,cis-delta5,23-C42:2-[acp] (rxn26595; gapfilling)
NADPH + H+ + a cis,cis-delta9,21-3-oxo-C40:2-[acp] <=> NADP + a cis,cis-delta9,21-3-hydroxyC40:2-[acp] (rxn26596; gapfilling)
a cis,cis-delta19-37-C56:2-[acp] <=> a cis-delta19-37-hydroxy-38-methyl-C57:1-[acp] (rxn26597; gapfilling)
a cis-delta19-37-hydroxy-38-methyl-C57:1-[acp] <=> a cis-methoxy-C59-meroacyl-[acp] (rxn26598; gapfilling)
Malonyl-acyl-carrierprotein- + a cis-docos-3-enoyl-[acp] <=> CO2 + Holo-ACP-Synthases + a cis-delta5-3-oxo-C24:1-[acp] (rxn26599; gapfilling)
NADPH + H+ + a cis-delta13-3-oxo-C32:1-[acp] <=> NADP + a cis-delta13-3-hydroxyC32:1-[acp] (rxn26600; gapfilling)
NADPH + H+ + a cis,cis-delta7,19-3-oxo-C38:2-[acp] <=> NADP + a cis,cis-delta7,19-3-hydroxyC38:2-[acp] (rxn26601; gapfilling)
a cis-delta9-3-hydroxyC28:1-[acp] <=> H2O + a trans-delta2-cis-delta9-C28:2-[acp] (rxn26602; gapfilling)
a cis-delta5-3-hydroxyC24:1-[acp] <=> H2O + a trans-delta2-cis-delta5-C24:2-[acp] (rxn26603; gapfilling)
NADH + H+ + a trans-delta2-cis,cis-delta17,35-C54:3-[acp] <=> NAD + a cis,cis-delta17,35-C54:2-[acp] (rxn26604; gapfilling)
a cis-delta13-3-hydroxyC32:1-[acp] <=> H2O + a trans-delta2-cis-delta13-C32:2-[acp] (rxn26605; gapfilling)
NADH + H+ + a trans-delta2-cis-delta9-C28:2-[acp] <=> NAD + a cis-delta9-C28:1-[acp] (rxn26606; gapfilling)
NADPH + H+ + a cis-delta21-3-oxo-C40:1-[acp] <=> NADP + a cis-delta21-3-hydroxyC40:1-[acp] (rxn26607; gapfilling)
a cis,cis-delta13,25-3-hydroxyC44:2-[acp] <=> H2O + a trans-delta2-cis,cis-delta13,25-C44:3-[acp] (rxn26613; gapfilling)
CPD1G-252 + 2-carboxyl-cerotoyl-CoA <=> CoA + AMP + 2-carboxyl-cerotoyl-pks13 + trans-methoxy-meroacyl-pks13 (rxn26614; gapfilling)
H+ + 2-carboxyl-cerotoyl-CoA + CPD1G-360 <=> CoA + AMP + 2-carboxyl-cerotoyl-pks13 + cis-keto-meroacyl-pks13 (rxn26615; gapfilling)
2-carboxyl-cerotoyl-CoA + CPD1G-408 <=> CoA + AMP + 2-carboxyl-cerotoyl-pks13 + trans-keto-meroacyl-pks13 (rxn26616; gapfilling)
NADH + H+ + a trans-delta2-cis-delta13-C32:2-[acp] <=> NAD + a cis-delta13-C32:1-[acp] (rxn26617; gapfilling)
a trans-docos-2-enoyl-[acp] <=> a cis-docos-3-enoyl-[acp] (rxn26618; gapfilling)
Malonyl-acyl-carrierprotein- + a cis-delta5-C24:1-[acp] <=> CO2 + Holo-ACP-Synthases + a cis-delta7-3-oxo-C26:1-[acp] (rxn26619; gapfilling)
a cis,cis-delta7,19-3-hydroxyC38:2-[acp] <=> H2O + a trans-delta2-cis-cis-delta7-19-C38:3-[acp] (rxn26620; gapfilling)
a cis,cis-delta9,21-3-hydroxyC40:2-[acp] <=> H2O + a trans-delta2-cis,cis-9,21-C40:3-[acp] (rxn26621; gapfilling)
Malonyl-acyl-carrierprotein- + a cis,cis-delta11,23-C42:2-[acp] <=> CO2 + Holo-ACP-Synthases + a cis,cis-delta13,25-3-oxo-C44:2-[acp] (rxn26622; gapfilling)
R-3-hydroxyarachidoyl-ACPs <=> H2O + a trans-eicos-2-enoyl-[acp] (rxn26623; gapfilling)
a cis-delta19-37-hydroxy-38-methyl-C57:1-[acp] <=> a trans-delta18-37-hydroxy-38-methyl-C58:1-[acp] (rxn26624; gapfilling)
Malonyl-acyl-carrierprotein- + a cis-delta13-C32:1-[acp] <=> CO2 + Holo-ACP-Synthases + a cis-delta15-3-oxo-C34:1-[acp] (rxn26625; gapfilling)
a trans-delta18-37-hydroxy-38-methyl-C58:1-[acp] <=> a trans-methoxy-C60-meroacyl-[acp] (rxn26626; gapfilling)
Malonyl-acyl-carrierprotein- + a cis,cis-delta5,23-C42:2-[acp] <=> CO2 + Holo-ACP-Synthases + a cis,cis-delta7,25-3-oxo-C44:2-[acp] (rxn26627; gapfilling)
NADH + H+ + a trans-delta2-cis,cis-delta13,25-C44:3-[acp] <=> NAD + a cis,cis-delta13,25-C44:2-[acp] (rxn26628; gapfilling)
NADH + H+ + a trans-delta2-cis-cis-delta7-19-C38:3-[acp] <=> NAD + a cis,cis-delta7,19-C38:2-[acp] (rxn26629; gapfilling)
NADPH + H+ + 3-oxo-arachidoyl-ACPs <=> NADP + R-3-hydroxyarachidoyl-ACPs (rxn26630; gapfilling)
a cis-delta21-3-hydroxyC40:1-[acp] <=> H2O + a trans-delta2-cis-delta21-C40:2-[acp] (rxn26631; gapfilling)
NADPH + H+ + a cis-delta15-3-oxo-C34:1-[acp] <=> NADP + a cis-delta15-3-hydroxyC34:1-[acp] (rxn26632; gapfilling)
a cis,cis-delta21,39-C58:2-[acp] <=> a cis-delta21-39-hydroxy-40-methyl-C59:1-[acp] (rxn26633; gapfilling)
R-3-hydroxybehenoyl-ACPs <=> H2O + a trans-docos-2-enoyl-[acp] (rxn26634; gapfilling)
NADPH + H+ + a cis-delta7-3-oxo-C26:1-[acp] <=> NADP + a cis-delta7-3-hydroxyC26:1-[acp] (rxn26635; gapfilling)
a cis-delta21-39-hydroxy-40-methyl-C59:1-[acp] <=> a cis-keto-C60-meroacyl-[acp] (rxn26636; gapfilling)
a cis-delta21-39-hydroxy-40-methyl-C59:1-[acp] <=> a trans-delta20-39-hydroxy-40-methyl-C60:1-[acp] (rxn26637; gapfilling)
a trans-delta20-39-hydroxy-40-methyl-C60:1-[acp] <=> 2 H+ + a trans-keto-C61-meroacyl-[acp] (rxn26638; gapfilling)
Malonyl-CoA + Stearoyl-[acyl-carrier protein] <=> CoA + CO2 + 3-oxo-arachidoyl-ACPs (rxn26639; gapfilling)
NADH + H+ + a trans-delta2-cis-delta7-C26:2-[acp] <=> NAD + a cis-delta7-C26:1-[acp] (rxn26640; gapfilling)
Malonyl-acyl-carrierprotein- + a cis,cis-delta17,35-C54:2-[acp] <=> CO2 + Holo-ACP-Synthases + a cis,cis-delta19,37-3-oxo-C56:2-[acp] (rxn26641; gapfilling)
a cis-delta15-3-hydroxyC34:1-[acp] <=> H2O + a trans-delta2-cis-delta15-C34:2-[acp] (rxn26642; gapfilling)
NADPH + H+ + a cis,cis-delta7,25-3-oxo-C44:2-[acp] <=> NADP + a cis,cis-delta7,25-3-hydroxyC44:2-[acp] (rxn26643; gapfilling)
NADH + H+ + a trans-eicos-2-enoyl-[acp] <=> NAD + Arachidoyl-ACPs (rxn26644; gapfilling)
NADH + H+ + a trans-delta2-cis-delta15-C34:2-[acp] <=> NAD + a cis-delta15-C34:1-[acp] (rxn26645; gapfilling)
ATP + a C52-alpha-meroacyl-[acp] <=> ADP + Phosphate + ACP + CPD1G-124 (rxn26646; gapfilling)
NADPH + H+ + a cis,cis-delta5,17-3-oxo-C36:2-[acp] <=> NADP + a cis,cis-delta5,17-3-hydroxyC36:2[acp] (rxn26647; gapfilling)
NADPH + H+ + a cis,cis-delta19,37-3-oxo-C56:2-[acp] <=> NADP + a cis,cis-delta19,37-3-hydroxy-C56:2-[acp] (rxn26648; gapfilling)
ATP + a cis-methoxy-C59-meroacyl-[acp] <=> ADP + Phosphate + ACP + CPD1G-204 (rxn26649; gapfilling)
ATP + a trans-methoxy-C60-meroacyl-[acp] <=> ADP + Phosphate + ACP + CPD1G-252 (rxn26650; gapfilling)
ATP + a cis-keto-C60-meroacyl-[acp] <=> ADP + Phosphate + ACP + CPD1G-360 (rxn26651; gapfilling)
ATP + a trans-keto-C61-meroacyl-[acp] <=> ADP + Phosphate + ACP + CPD1G-408 (rxn26652; gapfilling)
a cis-delta7-3-hydroxyC26:1-[acp] <=> H2O + a trans-delta2-cis-delta7-C26:2-[acp] (rxn26653; gapfilling)
Malonyl-acyl-carrierprotein- + a cis,cis-delta13,25-C44:2-[acp] <=> CO2 + Holo-ACP-Synthases + a cis,cis-delta15,27-3-oxo-C46:2-[acp] (rxn26654; gapfilling)
a cis,cis-delta7,25-3-hydroxyC44:2-[acp] <=> H2O + a trans-delta2-cis,cis-delta7,25-C44:3-[acp] (rxn26655; gapfilling)
a cis,cis-delta19,37-3-hydroxy-C56:2-[acp] <=> H2O + a trans-delta2-cis,cis-delta19,37-C56:3-[acp] (rxn26657; gapfilling)
H+ + Malonyl-CoA + Arachidoyl-ACPs <=> CoA + CO2 + 3-oxo-behenoyl-ACPs (rxn26658; gapfilling)
a cis,cis-delta19,31-C50:2-[acp] <=> a C52-alpha-meroacyl-[acp] (rxn26659; gapfilling)
Icosanoyl-CoA + Malonyl-acyl-carrierprotein- <=> CoA + CO2 + 3-oxo-behenoyl-ACPs (rxn26660; gapfilling)
a cis,cis-delta5,17-3-hydroxyC36:2[acp] <=> H2O + a trans-delta2-cis,cis-5,17-C36:3-[acp] (rxn26661; gapfilling)
NADH + H+ + a trans-delta2-cis,cis-delta7,25-C44:3-[acp] <=> NAD + a cis,cis-delta7,25-C44:2-[acp] (rxn26662; gapfilling)
NADH + H+ + a trans-delta2-cis,cis-delta19,37-C56:3-[acp] <=> NAD + a cis,cis-delta19-37-C56:2-[acp] (rxn26664; gapfilling)
NADPH + H+ + a cis,cis-delta15,27-3-oxo-C46:2-[acp] <=> NADP + a cis,cis-delta15,27-3-hydroxyC46:2-[acp] (rxn26668; gapfilling)
NADH + H+ + a trans-docos-2-enoyl-[acp] <=> NAD + Behenoyl-ACPs (rxn26669; gapfilling)
H+ + Malonyl-CoA + Behenoyl-ACPs <=> CoA + CO2 + 3-oxo-lignoceroyl-ACPs (rxn26670; gapfilling)
NADPH + H+ + 3-oxo-lignoceroyl-ACPs <=> NADP + R-3-hydroxylignoceroyl-ACPs (rxn26671; gapfilling)
NADH + H+ + a trans-delta2-cis,cis-9,21-C40:3-[acp] <=> NAD + a cis,cis-delta9,21-C40:2-[acp] (rxn26672; gapfilling)
R-3-hydroxylignoceroyl-ACPs <=> H2O + a trans-tetracos-2-enoyl-[acp] (rxn26673; gapfilling)
NADH + H+ + a trans-tetracos-2-enoyl-[acp] <=> NAD + Lignoceroyl-ACPs (rxn26674; gapfilling)
a trans-delta2-cis-delta21-C40:2-[acp] <=> a cis,cis-delta3,21-C40:2-[acp] (rxn26675; gapfilling)
CoA + Cerotoyl-ACPs <=> ACP + cerotoyl-CoA (rxn26676; gapfilling)
a cis,cis-delta15,27-3-hydroxyC46:2-[acp] <=> H2O + a trans-delta2-cis,cis-delta15,27-C46:3-[acp] (rxn26677; gapfilling)
Malonyl-acyl-carrierprotein- + a cis,cis-delta7,25-C44:2-[acp] <=> CO2 + Holo-ACP-Synthases + a cis,cis-delta9,27-3-oxo-C46:2-[acp] (rxn26678; gapfilling)
CoA + Arachidoyl-ACPs <=> Icosanoyl-CoA + ACP (rxn26679; gapfilling)
alpha-meroacyl-pks13 <=> alpha-meroacyl-pks13-ks (rxn26680; gapfilling)
Malonyl-acyl-carrierprotein- + a cis,cis-delta9,21-C40:2-[acp] <=> CO2 + Holo-ACP-Synthases + a cis,cis-delta11,23-3-oxo-C42:2-[acp] (rxn26681; gapfilling)
Malonyl-acyl-carrierprotein- + a cis,cis-delta19-37-C56:2-[acp] <=> CO2 + Holo-ACP-Synthases + a cis,cis-delta21,39-3-oxo-C58:2-[acp] (rxn26682; gapfilling)
NADH + H+ + a trans-delta2-cis,cis-delta15,27-C46:3-[acp] <=> NAD + a cis,cis-delta15,27-C46:2-[acp] (rxn26684; gapfilling)
NADPH + H+ + a cis,cis-delta9,27-3-oxo-C46:2-[acp] <=> NADP + a cis,cis-delta9,27-3-hydroxyC46:2-[acp] (rxn26685; gapfilling)
NADPH + H+ + a cis,cis-delta21,39-3-oxo-C58:2-[acp] <=> NADP + a cis,cis-delta21,39-3-hydroxyC58:2-[acp] (rxn26686; gapfilling)
NADPH + H+ + a cis,cis-delta11,23-3-oxo-C42:2-[acp] <=> NADP + a cis,cis-delta11,23-3-hydroxyC42:2-[acp] (rxn26687; gapfilling)
a cis,cis-delta9,27-3-hydroxyC46:2-[acp] <=> H2O + a trans-delta2-cis,cis-delta9,27-C46:3-[acp] (rxn26688; gapfilling)
a cis,cis-delta21,39-3-hydroxyC58:2-[acp] <=> H2O + a trans-delta2-cis,cis-delta21,39-C58:3-[acp] (rxn26689; gapfilling)
Malonyl-acyl-carrierprotein- + a cis,cis-delta15,27-C46:2-[acp] <=> CO2 + Holo-ACP-Synthases + a cis,cis-delta17,29-3-oxo-C48:2-[acp] (rxn26690; gapfilling)
a trans-delta2-cis-delta15-C34:2-[acp] <=> a cis,cis-delta3,15-C34:2-[acp] (rxn26691; gapfilling)
NADH + H+ + a trans-delta2-cis,cis-delta21,39-C58:3-[acp] <=> NAD + a cis,cis-delta21,39-C58:2-[acp] (rxn26692; gapfilling)
NADH + H+ + a trans-delta2-cis,cis-delta9,27-C46:3-[acp] <=> NAD + a cis,cis-delta9,27-C46:2-[acp] (rxn26693; gapfilling)
cis-methoxy-meroacyl-pks13 <=> cis-methoxy-meroacyl-pks13-ks (rxn26694; gapfilling)
NADPH + H+ + a cis,cis-delta17,29-3-oxo-C48:2-[acp] <=> NADP + a cis,cis-delta17,29-3-hydroxyC48:2-[acp] (rxn26695; gapfilling)
NADPH + H+ + a cis-delta5-3-oxo-C24:1-[acp] <=> NADP + a cis-delta5-3-hydroxyC24:1-[acp] (rxn26696; gapfilling)
a cis,cis-delta17,29-3-hydroxyC48:2-[acp] <=> H2O + a trans-delta2-cis,cis-delta17,29-C48:3-[acp] (rxn26697; gapfilling)
Malonyl-acyl-carrierprotein- + a cis,cis-delta3,21-C40:2-[acp] <=> CO2 + Holo-ACP-Synthases + a cis,cis-delta5,23-3-oxo-C42:2-[acp] (rxn26698; gapfilling)
Malonyl-acyl-carrierprotein- + a cis,cis-delta9,27-C46:2-[acp] <=> CO2 + Holo-ACP-Synthases + a cis,cis-delta11,29-3-oxo-C48:2-[acp] (rxn26704; gapfilling)
NADH + H+ + a trans-delta2-cis,cis-delta17,29-C48:3-[acp] <=> NAD + a cis,cis-delta17,29-C48:2-[acp] (rxn26705; gapfilling)
Malonyl-acyl-carrierprotein- + a cis-delta15-C34:1-[acp] <=> CO2 + Holo-ACP-Synthases + a cis-delta17-3-oxo-C36:1-[acp] (rxn26706; gapfilling)
NADPH + H+ + a cis,cis-delta11,29-3-oxo-C48:2-[acp] <=> NADP + a cis,cis-delta11,29-3-hydroxyC48:2-[acp] (rxn26707; gapfilling)
trans-methoxy-meroacyl-pks13 <=> trans-methoxy-meroacyl-pks13-ks (rxn26708; gapfilling)
cis-keto-meroacyl-pks13 <=> cis-keto-meroacyl-pks13-ks (rxn26709; gapfilling)
trans-keto-meroacyl-pks13 <=> trans-keto-meroacyl-pks13-ks (rxn26710; gapfilling)
NADPH + H+ + a cis-delta17-3-oxo-C36:1-[acp] <=> NADP + a cis-delta17-3-hydroxyC36:1-[acp] (rxn26711; gapfilling)
Malonyl-acyl-carrierprotein- + a cis,cis-delta17,29-C48:2-[acp] <=> CO2 + Holo-ACP-Synthases + a cis,cis-delta19,31-3-oxo-C50:2-[acp] (rxn26712; gapfilling)
a cis,cis-delta11,29-3-hydroxyC48:2-[acp] <=> H2O + a trans-delta2-cis,cis-delta11,29-C48:3-[acp] (rxn26713; gapfilling)
Malonyl-acyl-carrierprotein- + a cis,cis-delta5,17-C36:2-[acp] <=> CO2 + Holo-ACP-Synthases + a cis,cis-delta7,19-3-oxo-C38:2-[acp] (rxn26717; gapfilling)
a cis-delta17-3-hydroxyC36:1-[acp] <=> H2O + a trans-delta2-cis-delta17-C36:2-[acp] (rxn26720; gapfilling)
NADH + H+ + a trans-delta2-cis,cis-delta11,29-C48:3-[acp] <=> NAD + a cis,cis-delta11,29-C48:2-[acp] (rxn26721; gapfilling)
Malonyl-acyl-carrierprotein- + a cis,cis-delta15,33-C52:2-[acp] <=> CO2 + Holo-ACP-Synthases + a cis,cis-delta17,35-3-oxo-C54:2-[acp] (rxn26722; gapfilling)
NADPH + H+ + a cis,cis-delta19,31-3-oxo-C50:2-[acp] <=> NADP + a cis,cis-delta19,31-3-hydroxyC50:2-[acp] (rxn26723; gapfilling)
NADH + H+ + a trans-delta2-cis-delta17-C36:2-[acp] <=> NAD + a cis-delta17-C36:1-[acp] (rxn26724; gapfilling)
H+ + CPD1G-204 + 2-carboxyl-cerotoyl-CoA <=> CoA + AMP + 2-carboxyl-cerotoyl-pks13 + cis-methoxy-meroacyl-pks13 (rxn26725; gapfilling)
CPD3DJ-82 <=> 2 H+ + Ceramides (rxn26726; gapfilling)
Sphinganine + Fatty-Acyl-CoA <=> CoA + H+ + CPD3DJ-82 (rxn26727; gapfilling)
H+ + 5-HTP => CO2 + Serotonin (rxn26729; gapfilling)
H2O + UDPglucuronate => UDP + H+ + GLUCURONATE (rxn26730; gapfilling)
S-Adenosyl-L-methionine + 2-hexaprenyl-3-methyl-5-hydroxy-6-methoxy-1,4-benzoquinol => S-Adenosyl-homocysteine + H+ + Ubiquinol-6 (rxn26731; gapfilling)
Ubiquinol-6 + Acceptor <=> Ubiquinone-6 + Donor-H2 (rxn26733; gapfilling)
NADPH + O2 + H+ + 2-Hexaprenyl-6-methoxyphenol => H2O + NADP + 2-methoxy-6-all trans-hexaprenyl-2-methoxy-1,4-benzoquinol (rxn26734; gapfilling)
3-Keto-4-methylzymosterol + Donor-H2 <=> 4-methylzymosterol + Acceptor (rxn26741; gapfilling)
Alpha-hydroxyphytoceramides + Inositol-Phosphates <=> IPC (rxn26748; gapfilling)
GDP-mannose + IPC <=> GDP + MIPC (rxn26749; gapfilling)
H2O + M(IP)2C => H+ + Inositol-Phosphates + MIPC (rxn26750; gapfilling)
O2 + 2-hexaprenyl-3-methyl-6-methoxy-1,4-benzoquinol + Donor-H2 <=> H2O + 2-hexaprenyl-3-methyl-5-hydroxy-6-methoxy-1,4-benzoquinol + Acceptor (rxn26751; gapfilling)
UDP + H+ + tetrahydrobiopterin-glucoside => TETRA-H-BIOPTERIN + UDP-GLUCOSE (rxn26752; gapfilling)
ATP + L-Aspartate + ASN-tRNAs <=> PPi + AMP + H+ + L-aspartyl-tRNAAsn (rxn26753; gapfilling)
CDP-N-methylethanolamine + 1,2-Diacyl-sn-glycerol <=> CMP + H+ + CPD-405 (rxn26756; gapfilling)
L-Gulose => 2 H+ + L-Gulonolactone (rxn26757; gapfilling)
L-Gulonolactone => L-Ascorbate + 3 H+ (rxn26758; gapfilling)
D-Mannose1-phosphate + GDP-L-galactose <=> GDP-mannose + alpha-L-galactose-1-phosphate (rxn26759; conditional)
Glucose-1-phosphate + GDP-L-galactose <=> GDP-glucose + alpha-L-galactose-1-phosphate (rxn26760; gapfilling)
GDP-glucose <=> GDP-mannose (rxn26761; gapfilling)
S-Adenosyl-L-methionine + CPD-160 <=> S-Adenosyl-homocysteine + H+ + Lecithin (rxn26762; gapfilling)
CTP + H+ + Phosphodimethylethanolamine <=> PPi + CDP-N-dimethylethanolamine (rxn26772; conditional)
1,2-Diacyl-sn-glycerol + CDP-N-dimethylethanolamine <=> CMP + H+ + CPD-160 (rxn26773; gapfilling)
H2O + L-Gulose 1-phosphate <=> Phosphate + L-Gulose (rxn26775; gapfilling)

These steps belong to the pathway Other reactions. (part 28 of 37)